Schematic showing that exosomes carrying miRNAs promote NDV infection
Exosomes Carry microRNAs into Neighboring Cells to Promote Diffusive Infection of Newcastle Disease Virus. Changluan Zhou, et al. Viruses. 2019 Jun;11(6):527. PMC6631457, F8

Schematic showing that exosomes carrying miRNAs promote NDV infection. (A) During NDV infection, three miRNAs changed their expression and loaded into exosomes derived from multivesicular bodies (MVBs) of a NDV-infected HeLa cell, called the “parent cell”. MVBs fuse with the plasma membrane and release exosomes that contain these miRNAs. In another HeLa cell, called the “recipient cell”, these three miRNAs, transferred by exosomes, affect the IFN-β mRNA and further affect the expression of ISGs, eventually resulting in increasing NDV replication. (B) MicroRNAs may be involved in the IFN I pathway during NDV infection. MicroRNAs marked by the red arrow were found in the current research, and microRNAs marked by the pink arrow were found in other virus infections and remain to be elucidated.

Possible Homo sapiens genes, matched automatically to the figure's text: MAVS, IRF3, IRF7, STAT1, MIR34B
